Rhamnose
Homo sapiens, Comparative Toxicogenomics Database, MeSH D012210

Effects on cell and tissue processes:
- [shuanghuang shengbai affects carbohydrate metabolic process] which affects the abundance of Rhamnose, in Lung, Cell Line, Tumor, Serum (PMID 36933457)
